Regulog: Glycine - Clostridiaceae
Species: Clostridiaceae
Database: RegPrecise 3
Biological process: Glycine metabolism
Effector: Glycine
Regulator family: RF00504
Regulator type: RNA regulatory element
Genomes: Clostridium beijerincki NCIMB 8052 (2 genes); Clostridium perfringens ATCC 13124 (1 genes); Clostridium tetani E88 (2 genes); Clostridium acetobutylicum ATCC 824 (1 genes); Clostridium difficile 630 (8 genes); Clostridium sp. OhILAs (12 genes); Clostridium novyi NT (1 genes); Clostridium cellulolyticum H10 (2 genes); Clostridium scindens ATCC 35704 (11 genes); Clostridium sp. SS2/1 (1 genes); Clostridium bolteae ATCC BAA-613 (10 genes); Clostridium botulinum A str. ATCC 3502 (8 genes); Clostridium leptum DSM 753 (1 genes); Clostridium kluyveri DSM 555 (7 genes); Clostridium bartlettii DSM 16795 (2 genes); Clostridium butyricum 5521 (1 genes); Clostridium nexile DSM 1787 (1 genes); Clostridium hiranonis DSM 13275 (12 genes)

Regulated gene orthologs, most conserved first:
- glyP (Sodium/glycine symporter GlyP): 8 of 18 genomes (CPF_1672, CTC01975, CD2276, NT01CX_2425, CLOSS21_00738, CLOLEP_01924, CLOBAR_02646, CBY_0150)
- grdX (putative glycine reductase complex component): 5 of 18 genomes (CD2357, Clos_0953, CLOSCI_00776, CBO1255, CLOHIR_00161)
- trxB (Thioredoxin reductase (EC 1.8.1.9)): 5 of 18 genomes (CD2356, Clos_0954, CLOSCI_00772, CBO1259, CLOHIR_00162)
- trxA (Thioredoxin): 5 of 18 genomes (CD2355, Clos_0955, CLOSCI_00771, CBO1260, CLOHIR_00163)
- grdE (Glycine reductase component B (EC 1.21.4.2)): 5 of 18 genomes (CD2354, Clos_0956, CLOSCI_00775, CBO1256, CLOHIR_00164)
- grdA (Glycine reductase complex protein A): 5 of 18 genomes (CD2352, Clos_0957, CLOSCI_00770, CBO1261, CLOHIR_00165)
- gcvP2 (Glycine dehydrogenase [decarboxylating] (glycine cleavage system P2 protein) (EC 1.4.4.2)): 4 of 18 genomes (CD1658, Clos_0068, CLOBOL_05298, CKL_1771)
- grdB (Glycine reductase complex component B gamma subunit): 4 of 18 genomes (Clos_0958, CLOSCI_00774, CBO1257, CLOHIR_00167)
- grdC (Glycine reductase component C chain 1): 4 of 18 genomes (Clos_0959, CLOSCI_00768, CBO1263, CLOHIR_00169)
- grdD (Glycine reductase component C chain 2): 4 of 18 genomes (Clos_0960, CLOSCI_00767, CBO1264, CLOHIR_00170)
- aroP (D-serine/D-alanine/glycine transporter): 3 of 18 genomes (Cbei_3972, CAC1472, CKL_3526)
- gcvT (Aminomethyltransferase (glycine cleavage system T protein) (EC 2.1.2.10)): 3 of 18 genomes (Clos_0065, CLOBOL_05295, CKL_1774)
- gcvH (Glycine cleavage system H protein): 3 of 18 genomes (Clos_0066, CLOBOL_05296, CKL_1773)
- gcvP1 (Glycine dehydrogenase [decarboxylating] (glycine cleavage system P1 protein) (EC 1.4.4.2)): 3 of 18 genomes (Clos_0067, CLOBOL_05297, CKL_1772)
- potE (Amino acid permease family protein): 2 of 18 genomes (CLOSCI_00442, CLOBAR_00195)
- alsT (Na+/alanine symporter): 2 of 18 genomes (CLONEX_04109, CLOHIR_02272)
- COG2860 (membrane protein of unknown function UPF0126): 1 of 18 genomes (Cbei_2529)
- COG0697 (Permease of the drug/metabolite transporter (DMT) superfamily): 1 of 18 genomes (CTC01813)
- gcv(T/H/P1) (Aminomethyltransferase (glycine cleavage system T protein) (EC 2.1.2.10) / Glycine cleavage system H protein / Glycine dehydrogenase [decarboxylating] (glycine cleavage system P1 protein) (EC 1.4.4.2)): 1 of 18 genomes (CD1657)
- serC (Serine--pyruvate aminotransferase (EC 2.6.1.-)): 1 of 18 genomes (Ccel_1188)
- serA (D-3-phosphoglycerate dehydrogenase (EC 1.1.1.95)): 1 of 18 genomes (Ccel_1189)
- pfoR (Perfringolysin O regulator protein PfoR): 1 of 18 genomes (CLOBOL_00277)
- glyA2 (Serine hydroxymethyltransferase (EC 2.1.2.1)): 1 of 18 genomes (CLOBOL_05294)
- gcvR (ACT domain containing transcriptional regulators, related to gcvR of E.coli): 1 of 18 genomes (CKL_0776)
- COG2848 (hypothetical protein): 1 of 18 genomes (CKL_0775)
- COG1748 (Carboxynorspermidine dehydrogenase family, COG1748): 1 of 18 genomes (CLOHIR_00302)
